# RB1-TFAP2A complex

Organism: Homo sapiens
Source: CORUM
Purification: coimmunoprecipitation
Reference: PMID 9632747

Subunits (2):
- RB1 (RB transcriptional corepressor 1): Retinoblastoma-associated protein
- TFAP2A (transcription factor AP-2 alpha): Transcription factor AP-2-alpha

Functions: positive regulation of DNA-templated transcription
